A human gene variant entry

[Variations]
mutations; OmimVar: 186760

[Networks]
TCR/BCR signaling (nt06537)

[Diseases]
Disorders of adaptive immunity (H02526)

Name of this variant: CD28 mutation
KEGG variant 940v1, Homo sapiens
Type: Loss of function
Gene: CD28  CD28 molecule

[References]
Beziat V et al. Humans with inherited T cell CD28 deficiency are susceptible to skin papillomaviruses but are otherwise healthy. Cell 184:3812-3828.e30 (2021) doi:10.1016/j.cell.2021.06.004
